Organism: Nitratiruptor sp. (strain SB155-2)

Member: Aminodeoxyfutalosine deaminase, gene NIS_0429, UniProt A6Q234, EC 3.5.4.40
  6-amino-6-deoxyfutalosine + H2O + H(+) = futalosine + NH4(+) [RHEA:40075] PMID:23972005
  Cofactors: a divalent metal cation
  Evidence for the pathway: experimental (PMID:23972005)

Pathway: menaquinone biosynthesis (quinol/quinone metabolism) in Nitratiruptor sp. (strain SB155-2).
